Class: enzyme

Ligands:
1. Approved drug: midostaurin (inhibitor, inhibition; pKd 5.7; human; PMID 19654408)
2. Approved drug: sunitinib (inhibitor, inhibition; pKd 6.3; human; PMID 19654408)
3. A-674563 (inhibitor, inhibition; pKd 6.2; human; PMID 22037378)
4. AST-487 (inhibitor, inhibition; pKd 5.5; human; PMID 22037378)
5. GSK690693 (inhibitor, inhibition; pKd 6.8; human; PMID 22037378)
6. Lpi-1 (inhibitor, binding; pKd 6.9; human)
7. Lpi-1 (inhibitor, inhibition; pIC50 8.9; human)
8. TRULI (inhibitor, inhibition; pIC50 9.7; human; PMID 34035288)
9. compound 35 [PMID: 20684608] (inhibitor, inhibition; human; PMID 20684608)
10. lestaurtinib (inhibitor, inhibition; pKd 9.0; human; PMID 19654408)
11. staurosporine (inhibitor, inhibition; pIC50 8.4; human; PMID 30384048)
12. staurosporine (inhibitor, inhibition; pKd 7.8; human; PMID 22037378)

Target: large tumor suppressor kinase 2
Family: NDR family
Genes: human LATS2; mouse Lats2; rat Lats2